betacyanin biosynthesis (via dopamine)

Organisms with evidence: Carpobrotus acinaciformis
Source: PlantCyc 17.0

Steps:
1. dopamine + dioxygen => dopamine quinone + H2O (EC 1.10.3; RXN-8623)
   no enzyme is linked to this step in the database
2. dopamine quinone + a reduced two electron carrier => 2-descarboxy-cyclo-dopa + an oxidized electron carrier + H+ (RXN-8624; spontaneous)
3. 2-descarboxy-cyclo-dopa + betalamate + H+ + an oxidized electron carrier => 2-descarboxy-betanidin + H2O + a reduced two electron carrier (RXN-8625; spontaneous)

Identifier: PWY-5439
Pathway class: Betalaine Alkaloid Biosynthesis
Part of: superpathway of betalain biosynthesis
Linked pathways: dopamine -> betaxanthin biosynthesis (via dopamine)
Expected taxonomic range: Fungi; Caryophyllales
References: PMID 12620337, 16669781, 10198080, 11261575

Summary:
General background: In general, the majority of betacyanins are derived from cyclo-DOPA (betacyanin biosynthesis) [PMID 12620337] [PMID 16669781]. However, there are few exceptions that have demonstrated the alternative route of betacyanins derived from the catecholamine dopamine such as 2-descarboxybetanidin and derivatives thereof [PMID 10198080]. Betaxanthins have been reported to be biosynthesized via dopamine (betaxanthin biosynthesis, betaxanthin biosynthesis (via dopamine)) and a existing competition of the pigment pathways and the dopamine biosynthesis in response to light has been reported. Dopamine-derived betacyanins [PMID 11261575], for example 2-descarboxybetanidin has to share parts with those betaxanthin pathways indicating interconnected biosyntheses. Nevertheless, although those compounds are rare and only minor betalains in plants they represent the only aglycones among the usually glucosylated and/or acylated betacyanins [PMID 12620337]. About the pathway: Tyrosinases have been shown to accept L-Dopa and dopamine catalyzing the formation of dopaquinone and dopaminequinone, respectively. The subsequent cyclization to 2-descarboxy-cyclo-dopa and condensation with betalamic acid to 2-descarboxy-betanidin is non-enzymatic [PMID 10198080], the latter standing for the decisive step in that biosynthesis.
